Organism: Escherichia fergusonii (strain ATCC 35469 / DSM 13698 / CCUG 18766 / IAM 14443 / JCM 21226 / LMG 7866 / NBRC 102419 / NCTC 12128 / CDC 0568-73)

Sub-pathway: CTP from UDP
Step 2 of 2: CTP synthase, gene pyrG (EFER_0284), UniProt B7LWP4, EC 6.3.4.2
  UTP + L-glutamine + ATP + H2O = CTP + L-glutamate + ADP + phosphate + 2 H(+) [RHEA:26426]
  L-glutamine + H2O = L-glutamate + NH4(+) [RHEA:15889]
  UTP + NH4(+) + ATP = CTP + ADP + phosphate + 2 H(+) [RHEA:16597]
  Regulation: Allosterically activated by GTP, when glutamine is the substrate; GTP has no effect on the reaction when ammonia is the substrate. The allosteric effector GTP functions by stabilizing the protein conformation that binds the tetrahedral intermediate(s) formed during glutamine hydrolysis. Inhibited by the product CTP, via allosteric rather than competitive inhibition.
  Evidence for the pathway: by sequence model

Pathway: CTP biosynthesis via de novo pathway (pyrimidine metabolism) in Escherichia fergusonii (strain ATCC 35469 / DSM 13698 / CCUG 18766 / IAM 14443 / JCM 21226 / LMG 7866 / NBRC 102419 / NCTC 12128 / CDC 0568-73).
